Organism: Homo sapiens

Regulation collected from pathway and interaction resources:
BTK (Tyrosine-protein kinase BTK) acts on [this gene product] [Kinexus; PMID 10051622, 12573241]
LYN (Tyrosine-protein kinase Lyn) acts on [this gene product] [Kinexus; PMID 10051622, 12573241]
ABL1 (Tyrosine-protein kinase ABL1) acts on [this gene product] [Kinexus; PMID 12573241]
ITK (Tyrosine-protein kinase ITK/TSK) acts on [this gene product] [Kinexus; PMID 12573241]
PRKCB (Protein kinase C beta type) acts on [this gene product] [Kinexus; PMID 11598012]
SRC (Proto-oncogene tyrosine-protein kinase Src) acts on [this gene product] [Kinexus; PMID 10051622]
SYK (Tyrosine-protein kinase SYK) acts on [this gene product] [Kinexus; PMID 10051622]
TEC (Tyrosine-protein kinase Tec) acts on [this gene product] [Kinexus; PMID 12573241]
AR (Androgen receptor) regulates transcription of [this gene product] [HTRIdb; PMID 20610535]
FOXP3 (Forkhead box protein P3) regulates transcription of [this gene product] [HTRIdb; PMID 20554955]

Intercellular roles and location: cell surface, intracellular, ligand, plasma membrane, plasma membrane transmembrane, receptor, transmembrane, transmembrane predicted

Target: EMB
Identifier: Q6PCB8
Protein name: Embigin